Participants:
- (15S)-hydroperoxy-(5Z,8Z,11Z,13E)-eicosatetraenoate [15(S)-HPETE(1−)]: CHEBI:57446; formula C20H31O4, charge -1; SMILES CCCCC[C@@H](/C=C/C=C\C/C=C\C/C=C\CCCC(=O)[O-])OO
- O2 [dioxygen]: CHEBI:15379; formula O2, charge 0; SMILES O=O
- (8S,15S)-dihydroperoxy-(5Z,9E,11Z,13E)-eicosatetraenoate [8(S),15(S)-DiHPETE(1−)]: CHEBI:133899; formula C20H31O6, charge -1; SMILES CCCCC[C@@H](/C=C/C=C\C=C\[C@H](C/C=C\CCCC(=O)[O-])OO)OO
Reaction SMILES (left to right): CCCCC[C@@H](/C=C/C=C\C/C=C\C/C=C\CCCC(=O)[O-])OO.O=O>>CCCCC[C@@H](/C=C/C=C\C=C\[C@H](C/C=C\CCCC(=O)[O-])OO)OO
Status: approved, chemically balanced.

Enzymes curated in Swiss-Prot (1 proteins, 1 organisms):
- Mus musculus (Mouse): Alox8, Polyunsaturated fatty acid lipoxygenase ALOX8 (O35936; physiological direction left-to-right; experimental; PMID:16112079)

Literature: PMID:16112079

These participants make up RHEA:50972: (15S)-hydroperoxy-(5Z,8Z,11Z,13E)-eicosatetraenoate + O2 = (8S,15S)-dihydroperoxy-(5Z,9E,11Z,13E)-eicosatetraenoate
